dCMP deaminase
EC 3.5.4.12
Class: Hydrolases > Acting on carbon-nitrogen bonds, other than peptide bonds > In cyclic amidines
Systematic name: dCMP aminohydrolase
Also called: deoxycytidylate deaminase; deoxy-CMP-deaminase; deoxycytidylate aminohydrolase; deoxycytidine monophosphate deaminase; deoxycytidine-5'-phosphate deaminase; deoxycytidine-5'-monophosphate aminohydrolase

## Reaction
* dCMP + H2O = dUMP + NH3

## Reactions in KEGG
* dCMP + H2O <=> dUMP + Ammonia (R01663)

## Substrates
* dCMP; H2O

## Products
* dUMP; NH3

## Pathways
* Pyrimidine metabolism (map00240)
* Metabolic pathways (map01100)

## Comment
* Also acts on some 5-substituted dCMPs.

## Orthologs
* dCMP deaminase (comEB, K01493): human DCTD; budding yeast DCD1; Arabidopsis AT3G48540
* Straboviridae deoxycytidylate deaminase (CD, K26030)

## History
* EC 3.5.4.12 created 1965

## References
* SCARANO E. The enzymatic deamination of 6-aminopyrimidine deoxyribonucleotides. I. The enzymatic deamination of deoxycytidine 5'-phosphate and of 5-methyldeoxycytidine 5-methyldeoxycytidine 5'-phosphate. J Biol Chem 235:706-13 (1960) PMID:14442222
* SCARANO E et al. The enzymatic deamination of 6-aminopyrimidine deoxyribonucleotides. II. Purification and properties of a 6-aminopyrimidine deoxyribonucleoside 5'-phosphate deaminase from unfertilized eggs of sea urchine. J Biol Chem 235:3556-61 (1960) PMID:13747062
* Sergott RC et al. On the regulation of a bacterial deoxycytidylate deaminase. J Biol Chem 246:7755-8 (1971) PMID:5002683
